Relations of Homo sapiens FMO3 in HumanCyc, through Pathway Commons
Pathway Commons derived these pairs by rule from the database's reactions. Any PMIDs belong to those reactions, and may not test the pair.

FMO3 controls consumption of N,N-dimethylaniline [PMID 1446003]; trimethylammonium [PMID 10479479].
FMO3 controls production of N,N-dimethylaniline N-oxide [PMID 1446003]; trimethylamine N-oxide [PMID 4195988, 5048998, 9536088, 10479479, 23563705].